SynGO synapse annotation of Grin1
Organism: Rattus norvegicus
Type: Gene Ontology causal activity model
Rationale: Localisation of NMDR subunits with immunogold EM. 8/9/2017 Pim - Fig.4 show pre and postsynaptic localization in mossy fiber synapses. - Based on the known transmembrane topology of the protein, the "integral component of ... membrane" term was chosen.. Experimental description: For postembedding immunogold cytochemistry, three adult male Wistar rats (150-250g, Scanbur, Sollentuna, Sweden) were deeply anesthetized with pentobarbital and fixed by transcardiac perfusion, with a mixture of 0.1% glutaraldehyde and 4% paraformaldehyde in phosphate buffer (pH 7.4; 50 mL/ min for 20 min), after a brief flush of 5% dextran (MW 70,000) in the same buffer.

Annotated activities:
1. activity of Grin1 [PMID 23159309]
   occurs in: presynaptic active zone membrane (part of hippocampal mossy fiber to CA3 synapse) [PMID 23159309]

Gene products: Grin1